RHEA:25560: syn-pimara-7,15-diene synthase

Enzyme classification: EC 4.2.3.35, syn-pimara-7,15-diene synthase
Equation: 9alpha-copalyl diphosphate = 9beta-pimara-7,15-diene + diphosphate
Left side:
- 9alpha-copalyl diphosphate [5α,9β,10α-labda-8(20),13-dien-15-yl diphosphate(3−)]: CHEBI:58622; formula C20H33O7P2, charge -3; SMILES C=C1CC[C@H]2C(C)(C)CCC[C@]2(C)[C@@H]1CC/C(C)=C/COP(=O)([O-])OP(=O)([O-])[O-]
Right side:
- 9beta-pimara-7,15-diene [9β-pimara-7,15-diene]: CHEBI:50067; formula C20H32, charge 0; SMILES C=C[C@]1(C)CC[C@@H]2C(=CC[C@H]3C(C)(C)CCC[C@]23C)C1
- diphosphate [diphosphate(3−)]: CHEBI:33019; formula HO7P2, charge -3; SMILES O=P([O-])([O-])OP(=O)([O-])O
Reaction SMILES (left to right): [H][C@@]12CCC(=C)[C@@H](CC/C(C)=C/COP(=O)([O-])OP(=O)([O-])[O-])[C@@]1(C)CCCC2(C)C>>[H][C@@]12C/C=C3/C[C@](C)(C=C)CC[C@@]3([H])[C@@]1(C)CCCC2(C)C.O=P([O-])([O-])OP(=O)([O-])O
Status: approved, chemically balanced.
Gene Ontology function: GO:0034279 syn-pimara-7,15-diene synthase activity
Cross-references: MetaCyc RXN-4883; KEGG R09117

Enzymes curated in Swiss-Prot (2 proteins, 2 organisms):
- Oryza sativa subsp. indica (Rice): KSL4, 9-beta-pimara-7,15-diene synthase, chloroplastic (Q66QH3; physiological direction left-to-right; experimental; PMID:15299118)
- Oryza sativa subsp. japonica (Rice): KSL4, 9-beta-pimara-7,15-diene synthase, chloroplastic (Q0JEZ8; physiological direction left-to-right; experimental; PMID:15388982, PMID:18366162)

Literature: PMID:15341631, PMID:15299118, PMID:15388982
